XIRP2: pathway-derived functional interactions
Reactome functional interaction network. Organism: Homo sapiens.

- XIRP2 is acted on by [activation] OTOG, OTOGL, STRC.
- XIRP2 is functionally linked, without direction, to [same complex] CAPZA1, CAPZA2, CAPZB, CASK, CDH23, CIB2, CLIC5, EPB41L1, EPB41L3, EPS8, EPS8L2, ESPN, ESPNL, EZR, FSCN2, GRXCR1, GRXCR2, GSN, LHFPL5, MPP1, MSN, MYH9, MYO15A, MYO1C, MYO3A, MYO3B, MYO7A, PCDH15, PJVK, PLS1, RDX, RIPOR2, SPTAN1, SPTBN1, TMC1, TMC2, TMIE, TPRN, TRIOBP, TWF1, TWF2, USH1C, USH1G, WHRN.